Reaction: Dihydrolipoamide + 2-Methylpropanoyl-CoA <-> Coenzyme A + S-(2-Methylpropanoyl)-dihydrolipoamide (SABIO-RK)

Bos taurus: dihydrolipoyllysine-residue (2-methylpropanoyl)transferase (EC 2.3.1.168), DBT (P11181). Source: Catalytic and structural properties of the dihydrolipoyl transacylase component of bovine branched-chain alpha-keto acid dehydrogenase (PMID 6746648).
  Dihydrolipoamide + 2-Methylpropanoyl-CoA => Coenzyme A + S-(2-Methylpropanoyl)-dihydrolipoamide; tissue kidney; rate law Random Bi Bi; pH 7.4, 37 °C; Km(2-Methylpropanoyl-CoA) 0.0001 M, concentration(2-Methylpropanoyl-CoA) 0 to 0.0004 M, concentration(Dihydrolipoamide) 0.002 M